Class: catalytic receptor

Members:
1. leukocyte receptor tyrosine kinase: LTK (leukocyte receptor tyrosine kinase)
2. ALK receptor tyrosine kinase: ALK (ALK receptor tyrosine kinase)

Target family: Type XIX RTKs: Leukocyte tyrosine kinase (LTK) receptor family